A compound

Properties
Formula: C26H40N7O19P3S
Exact mass: 879.1313
Mol weight: 879.62

Reactions
this compound + H2O <=> (3S)-Citramalyl-CoA (R09282, EC 4.2.1.153)
2-Methylfumaryl-CoA <=> this compound (R09283, EC 5.4.1.3)

Pathways
Carbon fixation pathways in prokaryotes (map00720)
Metabolic pathways (map01100)
Microbial metabolism in diverse environments (map01120)
Carbon metabolism (map01200)

Modules
3-Hydroxypropionate bi-cycle (M00376)

The compound described above: 3-Methylfumaryl-CoA
KEGG compound C18323
Also called: (E)-3-Carboxybut-2-enoyl-CoA; Mesaconyl-C4-CoA

Cross-references
PubChem: 103061504
ChEBI: 75856
